Particulate Matter (part 9 of 42)
Mus musculus, Comparative Toxicogenomics Database, MeSH D052638

- [Vehicle Emissions results in increased abundance of Particulate Matter] which results in increased expression of CTSC mRNA (PMID 31568751)
- [Air Pollutants results in increased abundance of Particulate Matter] which results in decreased expression of CTSF mRNA (PMID 34356074)
- [Particulate Matter results in increased abundance of Nitrates] which results in increased expression of CTSH mRNA (PMID 35964746)
- [Air Pollutants results in increased abundance of Particulate Matter] which results in increased expression of CTSK protein (PMID 37792558)
- [Vehicle Emissions results in increased abundance of Particulate Matter] which results in decreased expression of CTSK mRNA (PMID 36246901)
- [Vehicle Emissions results in increased abundance of Particulate Matter] which results in decreased expression of CTSL mRNA (PMID 36246901)
- [Air Pollutants results in increased abundance of Particulate Matter] which results in increased expression of CTSO mRNA (PMID 32579111)
- [Particulate Matter results in increased abundance of Nitrates] which results in increased expression of CTSO mRNA (PMID 35964746)
- [Air Pollutants results in increased abundance of Particulate Matter] which results in increased expression of CTSS mRNA (PMID 32579111)
- [Particulate Matter results in increased abundance of Nitrates] which results in increased expression of CTSZ mRNA (PMID 35964746)
- [Air Pollutants results in increased abundance of Particulate Matter] which results in increased expression of CTXN3 mRNA (PMID 32579111, 32780721)
- [Particulate Matter results in increased abundance of Nitrates] which results in increased expression of CUEDC2 mRNA (PMID 35964746)
- [Particulate Matter results in increased abundance of Nitrates] which results in increased expression of CUL1 mRNA (PMID 35964746)
- [Air Pollutants results in increased abundance of Particulate Matter] which results in decreased expression of CUL4A mRNA (PMID 29883952)
- [Air Pollutants results in increased abundance of Particulate Matter] which results in increased expression of CUL4B mRNA (PMID 32579111)
- [Air Pollutants results in increased abundance of Particulate Matter] which results in increased expression of CUL9 mRNA (PMID 32579111)
- [Particulate Matter results in increased abundance of Nitrates] which results in increased expression of CUTA mRNA (PMID 35964746)
- [Particulate Matter results in increased abundance of Nitrates] which results in increased expression of CUTC mRNA (PMID 35964746)
- [Air Pollutants results in increased abundance of Particulate Matter] which results in increased expression of CUX2 mRNA (PMID 32579111)
- [Air Pollutants results in increased abundance of Particulate Matter] which results in increased expression of CUZD1 mRNA (PMID 39002939)
- [Air Pollutants results in increased abundance of Particulate Matter] which results in increased expression of CWC15 mRNA (PMID 32579111)
- [Particulate Matter results in increased abundance of Nitrates] which results in increased expression of CWC15 mRNA (PMID 35964746)
- [Air Pollutants results in increased abundance of Particulate Matter] which results in increased expression of CX3CL1 mRNA (PMID 32579111)
- [Air Pollutants results in increased abundance of Particulate Matter] which results in decreased expression of CX3CR1 mRNA (PMID 36008994)
- 3-methyladenine inhibits the reaction [Particulate Matter results in increased expression of CXCL1 mRNA] (PMID 28867211)
- 3-methyladenine inhibits the reaction [Particulate Matter results in increased expression of CXCL1 protein] (PMID 28867211)
- Acetylcysteine inhibits the reaction [Particulate Matter results in increased secretion of CXCL1 protein] (PMID 28555929)
- [[Air Pollutants results in increased abundance of Particulate Matter] which co-treated with Ovalbumin] results in increased expression of CXCL1 mRNA (PMID 32846909)
- [Air Pollutants results in increased abundance of Particulate Matter] which results in decreased expression of CXCL1 mRNA (PMID 29883952)
- [Air Pollutants results in increased abundance of Particulate Matter] which results in increased expression of and results in increased secretion of CXCL1 protein (PMID 30682754)
- [Air Pollutants results in increased abundance of Particulate Matter] which results in increased expression of CXCL1 mRNA (PMID 30682754, 32846909, 33241196)
- [Air Pollutants results in increased abundance of Particulate Matter] which results in increased expression of CXCL1 protein (PMID 35795853)
- EGR1 protein affects the reaction [Particulate Matter results in increased expression of CXCL1 mRNA] (PMID 29787794)
- EGR1 protein affects the reaction [Particulate Matter results in increased expression of CXCL1 protein] (PMID 29787794)
- MYD88 protein affects the reaction [Acetylcysteine inhibits the reaction [Particulate Matter results in increased secretion of CXCL1 protein]] (PMID 28555929)
- MYD88 protein affects the reaction [Particulate Matter results in increased secretion of CXCL1 protein] (PMID 28555929)
- MYD88 protein affects the reaction [Polymyxin B promotes the reaction [Acetylcysteine inhibits the reaction [Particulate Matter results in increased secretion of CXCL1 protein]]] (PMID 28555929)
- Particulate Matter analog inhibits the reaction [lipopolysaccharide, E coli O55-B5 results in increased expression of CXCL1 protein] (PMID 12832678)
- Particulate Matter analog promotes the reaction [lipopolysaccharide, E coli O55-B5 results in increased expression of CXCL1 protein] (PMID 12832678)
- Particulate Matter inhibits the reaction [Lipopolysaccharides results in increased expression of CXCL1 mRNA] (PMID 17076685)
- Particulate Matter inhibits the reaction [Lipopolysaccharides results in increased expression of CXCL1 protein] (PMID 17076685)
- Particulate Matter promotes the reaction [Antigens, Dermatophagoides results in increased expression of and results in increased secretion of CXCL1 mRNA] (PMID 29846732)
- Particulate Matter promotes the reaction [lipopolysaccharide, E coli O55-B5 results in increased expression of CXCL1 protein] (PMID 11991888)
- [Particulate Matter results in increased susceptibility to ovalbumin-alum] which results in increased expression of CXCL1 mRNA (PMID 29540228)
- [Polycyclic Aromatic Hydrocarbons co-treated with Particulate Matter] results in increased expression of CXCL1 protein (PMID 19654922)
- [Polymyxin B co-treated with Particulate Matter] results in increased expression of CXCL1 protein (PMID 28555929)
- Polymyxin B inhibits the reaction [Particulate Matter results in increased secretion of CXCL1 protein] (PMID 28555929)
- Polymyxin B promotes the reaction [Acetylcysteine inhibits the reaction [Particulate Matter results in increased secretion of CXCL1 protein]] (PMID 28555929)
- Rosmarinic Acid inhibits the reaction [Particulate Matter results in increased expression of CXCL1 protein] (PMID 12684091)
- salvianolic acid B inhibits the reaction [[Air Pollutants results in increased abundance of Particulate Matter] which results in increased expression of CXCL1 mRNA] (PMID 35795853)
- salvianolic acid B inhibits the reaction [[Air Pollutants results in increased abundance of Particulate Matter] which results in increased expression of CXCL1 protein] (PMID 35795853)
- shikonin inhibits the reaction [[Tobacco Smoke Pollution results in increased abundance of Particulate Matter] which results in increased expression of CXCL1 protein] (PMID 35787437)
- spautin-1 inhibits the reaction [Particulate Matter results in increased expression of CXCL1 mRNA] (PMID 28867211)
- spautin-1 inhibits the reaction [Particulate Matter results in increased expression of CXCL1 protein] (PMID 28867211)
- ST2825 inhibits the reaction [[Air Pollutants results in increased abundance of Particulate Matter] which results in increased expression of CXCL1 mRNA] (PMID 35795853)
- ST2825 inhibits the reaction [[Air Pollutants results in increased abundance of Particulate Matter] which results in increased expression of CXCL1 protein] (PMID 35795853)
- TLR4 protein affects the reaction [Particulate Matter results in increased expression of CXCL1 protein] (PMID 16254717)
- [Tobacco Smoke Pollution results in increased abundance of Particulate Matter] which results in increased expression of CXCL1 protein (PMID 35787437)
- Particulate Matter promotes the reaction [Antigens, Dermatophagoides results in increased expression of and results in increased secretion of CXCL10 mRNA] (PMID 29846732)
- Particulate Matter promotes the reaction [lipopolysaccharide, E coli O55-B5 results in increased expression of CXCL10 mRNA] (PMID 15522845)
- [Air Pollutants results in increased abundance of Particulate Matter] which results in increased expression of CXCL11 mRNA (PMID 29621558, 36008994)
- [Air Pollutants results in increased abundance of Particulate Matter] which results in increased expression of CXCL13 mRNA (PMID 36068749)
- [[Coal results in increased abundance of Particulate Matter] which co-treated with OVA protein] results in increased expression of and results in increased secretion of CXCL15 protein (PMID 30713661)
- 3-methyladenine inhibits the reaction [Particulate Matter results in increased expression of CXCL2 mRNA] (PMID 28867211)
- 3-methyladenine inhibits the reaction [Particulate Matter results in increased expression of CXCL2 protein] (PMID 28867211)
- [Air Pollutants results in increased abundance of Particulate Matter] which results in increased expression of CXCL2 mRNA (PMID 36008994)
- [CXCL2 gene mutant form affects the susceptibility to Particulate Matter] which results in decreased expression of CXCL2 mRNA (PMID 21222557, 21222557)
- EGR1 protein affects the reaction [Particulate Matter results in increased expression of CXCL2 mRNA] (PMID 29787794)
- EGR1 protein affects the reaction [Particulate Matter results in increased expression of CXCL2 protein] (PMID 29787794)
- Particulate Matter promotes the reaction [Antigens, Dermatophagoides results in increased expression of and results in increased secretion of CXCL2 mRNA] (PMID 29846732)
- Particulate Matter promotes the reaction [ovalbumin-alum results in increased expression of CXCL2 mRNA] (PMID 29540228)
- spautin-1 inhibits the reaction [Particulate Matter results in increased expression of CXCL2 mRNA] (PMID 28867211)
- spautin-1 inhibits the reaction [Particulate Matter results in increased expression of CXCL2 protein] (PMID 28867211)
- [Vehicle Emissions results in increased abundance of Particulate Matter] which results in increased expression of CXCL2 mRNA (PMID 31568751)
- [Air Pollutants results in increased abundance of Particulate Matter] which results in increased expression of CXCL3 mRNA (PMID 36008994)
- [Air Pollutants results in increased abundance of Particulate Matter] which results in increased expression of CXCL5 mRNA (PMID 30682754)
- [Air Pollutants results in increased abundance of Particulate Matter] which results in increased expression of CXCL8 mRNA (PMID 34331613)
- Ovalbumin promotes the reaction [Particulate Matter results in increased expression of CXCL8 protein] (PMID 30969813)
- [Air Pollutants results in increased abundance of Particulate Matter] which results in decreased expression of CXCL9 mRNA (PMID 29883952)
- [Air Pollutants results in increased abundance of Particulate Matter] which results in decreased expression of CXCR3 mRNA (PMID 34356074)
- [Particulate Matter results in increased abundance of Nitrates] which results in increased expression of CXCR5 mRNA (PMID 35964746)
- [Air Pollutants results in increased abundance of Particulate Matter] which results in increased expression of CXCR6 mRNA (PMID 32846909)
- [Particulate Matter results in increased abundance of Nitrates] which results in increased expression of CXXC1 mRNA (PMID 35964746)
- [Particulate Matter results in increased abundance of Nitrates] which results in increased expression of CXXC5 mRNA (PMID 35964746)
- [Particulate Matter results in increased abundance of Nitrates] which results in increased expression of CYB561A3 mRNA (PMID 35964746)
- [Air Pollutants results in increased abundance of Particulate Matter] which results in increased expression of CYB5A mRNA (PMID 32579111)
- [Particulate Matter results in increased abundance of Nitrates] which results in increased expression of CYB5A mRNA (PMID 35964746)
- [Particulate Matter results in increased abundance of Nitrates] which results in increased expression of CYB5B mRNA (PMID 35964746)
- [Particulate Matter results in increased abundance of Nitrates] which results in increased expression of CYB5R3 mRNA (PMID 35964746)
- [Particulate Matter results in increased abundance of Nitrates] which results in increased expression of CYBA mRNA (PMID 35964746)
- [Air Pollutants results in increased abundance of Particulate Matter] which results in increased expression of CYBB mRNA (PMID 34037319)
- [Air Pollutants results in increased abundance of Particulate Matter] which results in increased expression of CYBB protein (PMID 33780121, 34037319)
- CYBB gene mutant form inhibits the reaction [Particulate Matter results in increased phosphorylation of MAPK1 protein] (PMID 19371610)
- CYBB gene mutant form inhibits the reaction [Particulate Matter results in increased phosphorylation of MAPK3 protein] (PMID 19371610)
- CYBB gene mutant form results in decreased susceptibility to Particulate Matter (PMID 19371610)
- CYBB protein affects the reaction [Particulate Matter promotes the reaction [Tobacco Smoke Pollution results in increased expression of EGR1 mRNA]] (PMID 22178768)
- CYBB protein affects the reaction [Particulate Matter promotes the reaction [Tobacco Smoke Pollution results in increased expression of IL6 mRNA]] (PMID 22178768)
- CYBB protein affects the reaction [Particulate Matter promotes the reaction [Tobacco Smoke Pollution results in increased expression of IL6 protein]] (PMID 22178768)
- CYBB protein affects the reaction [Particulate Matter promotes the reaction [Tobacco Smoke Pollution results in increased phosphorylation of MAPK1 protein]] (PMID 22178768)
- CYBB protein affects the reaction [Particulate Matter promotes the reaction [Tobacco Smoke Pollution results in increased phosphorylation of MAPK3 protein]] (PMID 22178768)
- CYBB protein affects the reaction [Tobacco Smoke Pollution promotes the reaction [Particulate Matter results in increased expression of EGR1 mRNA]] (PMID 22178768)
- CYBB protein affects the reaction [Tobacco Smoke Pollution promotes the reaction [Particulate Matter results in increased expression of IL6 mRNA]] (PMID 22178768)
- CYBB protein affects the reaction [Tobacco Smoke Pollution promotes the reaction [Particulate Matter results in increased expression of IL6 protein]] (PMID 22178768)
- CYBB protein affects the reaction [Tobacco Smoke Pollution promotes the reaction [Particulate Matter results in increased phosphorylation of MAPK1 protein]] (PMID 22178768)
- CYBB protein affects the reaction [Tobacco Smoke Pollution promotes the reaction [Particulate Matter results in increased phosphorylation of MAPK3 protein]] (PMID 22178768)
- CYBB protein affects the susceptibility to [Vehicle Emissions results in increased abundance of Particulate Matter] (PMID 33222683)
- [CYBB protein affects the susceptibility to [Vehicle Emissions results in increased abundance of Particulate Matter]] which affects the expression of TNF mRNA (PMID 33222683)
- CYBB protein results in increased susceptibility to Particulate Matter (PMID 15319363)
- Oils, Volatile inhibits the reaction [[Air Pollutants results in increased abundance of Particulate Matter] which results in increased expression of CYBB mRNA] (PMID 34037319)
- Oils, Volatile inhibits the reaction [[Air Pollutants results in increased abundance of Particulate Matter] which results in increased expression of CYBB protein] (PMID 34037319)
- [Particulate Matter results in increased abundance of Nitrates] which results in increased expression of CYBC1 mRNA (PMID 35964746)
- [Particulate Matter results in increased abundance of Nitrates] which results in increased expression of CYC1 mRNA (PMID 35964746)
- [Air Pollutants results in increased abundance of Particulate Matter] which results in increased expression of CYCS mRNA (PMID 32579111)
- [Air Pollutants results in increased abundance of Particulate Matter] which results in increased expression of CYFIP2 mRNA (PMID 32579111)
- [Air Pollutants results in increased abundance of Particulate Matter] which results in decreased expression of CYP1A1 mRNA (PMID 39002939)
- [Air Pollutants results in increased abundance of Particulate Matter] which results in increased expression of CYP1A1 mRNA (PMID 32846909)
- alpha-naphthoflavone inhibits the reaction [Particulate Matter results in increased expression of CYP1A1 mRNA] (PMID 27393915)
- [Particulate Matter co-treated with Lipopolysaccharides] results in increased expression of CYP1A1 mRNA (PMID 29689377)
- [[Particulate Matter co-treated with Methylene Chloride] results in increased abundance of Polycyclic Aromatic Hydrocarbons] which results in increased expression of CYP1A1 mRNA (PMID 29335169)
- [[Particulate Matter co-treated with Water] results in increased abundance of Metals] which results in decreased expression of CYP1A1 mRNA (PMID 29335169)
- [Vehicle Emissions results in increased abundance of Particulate Matter] which affects the expression of CYP1A1 mRNA (PMID 25389146)
- [Vehicle Emissions results in increased abundance of Particulate Matter] which results in increased expression of CYP1A1 mRNA (PMID 24365139)
- [Vehicle Emissions results in increased abundance of Particulate Matter] which results in increased expression of CYP1A1 protein (PMID 25389146)
- [Vehicle Emissions results in increased abundance of Particulate Matter] which results in decreased expression of CYP1B1 protein (PMID 25389146)
- [Vehicle Emissions results in increased abundance of Particulate Matter] which results in increased expression of CYP1B1 mRNA (PMID 24365139, 25389146)
- [Air Pollutants results in increased abundance of Particulate Matter] which results in decreased expression of CYP27A1 mRNA (PMID 36858098)
- [Air Pollutants results in increased abundance of Particulate Matter] which results in decreased expression of CYP27B1 mRNA (PMID 29883952)
- [Vehicle Emissions results in increased abundance of Particulate Matter] which results in increased expression of CYP2B10 mRNA (PMID 34429070)
- [Vehicle Emissions results in increased abundance of Particulate Matter] which affects the expression of CYP2B13 mRNA (PMID 36293318)
- [Air Pollutants results in increased abundance of Particulate Matter] which results in decreased expression of CYP2D11 mRNA (PMID 32780721)
- [[Particulate Matter co-treated with Methylene Chloride] results in increased abundance of Polycyclic Aromatic Hydrocarbons] which results in increased expression of CYP2E1 mRNA (PMID 29335169)
- [[Particulate Matter co-treated with Water] results in increased abundance of Metals] which results in decreased expression of CYP2E1 mRNA (PMID 29335169)
- [Vehicle Emissions results in increased abundance of Particulate Matter] which results in increased expression of CYP2E1 mRNA (PMID 34609516)
- [Air Pollutants results in increased abundance of Particulate Matter] which results in increased expression of CYP2J9 mRNA (PMID 32579111)
- [Air Pollutants results in increased abundance of Particulate Matter] which results in decreased expression of CYP3A57 mRNA (PMID 29883952)
- [Air Pollutants results in increased abundance of Particulate Matter] which results in increased expression of CYP46A1 mRNA (PMID 32579111)
- [Vehicle Emissions results in increased abundance of Particulate Matter] which results in increased expression of CYP4A14 mRNA (PMID 34609516)
- [Air Pollutants results in increased abundance of Particulate Matter] which affects the expression of CYP4F15 mRNA (PMID 32636363)
- [Air Pollutants results in increased abundance of Particulate Matter] which results in decreased expression of CYP4V3 mRNA (PMID 29883952)
- [Air Pollutants results in increased abundance of Particulate Matter] which results in increased expression of CYP51 mRNA (PMID 32579111)
- [Air Pollutants results in increased abundance of Particulate Matter] which results in increased expression of CYP7A1 mRNA (PMID 32780721, 36858098)
- [Air Pollutants results in increased abundance of Particulate Matter] which results in decreased expression of CYP8B1 mRNA (PMID 36858098)
- [Particulate Matter results in increased abundance of Nitrates] which results in increased expression of CYSLTR2 mRNA (PMID 35964746)
- [Particulate Matter results in increased abundance of Nitrates] which results in increased expression of CYTB mRNA (PMID 35964746)
- [Air Pollutants results in increased abundance of Particulate Matter] which results in decreased expression of CYTIP mRNA (PMID 36008994)
- [Air Pollutants results in increased abundance of Particulate Matter] which affects the expression of CYYR1 mRNA (PMID 29883952)
- [Air Pollutants results in increased abundance of Particulate Matter] which results in decreased expression of D17H6S56E-5 mRNA (PMID 36008994)
- [Air Pollutants results in increased abundance of Particulate Matter] which results in increased expression of D5ERTD605E mRNA (PMID 29883952)
- [Air Pollutants results in increased abundance of Particulate Matter] which results in decreased expression of D7ERTD443E mRNA (PMID 29883952)
- [Air Pollutants results in increased abundance of Particulate Matter] which results in increased expression of DAB2IP mRNA (PMID 32579111)
- [Air Pollutants results in increased abundance of Particulate Matter] which results in increased expression of DACT2 mRNA (PMID 32579111)
- [Particulate Matter results in increased abundance of Nitrates] which results in increased expression of DAD1 mRNA (PMID 35964746)
- [Air Pollutants results in increased abundance of Particulate Matter] which results in increased expression of DAG1 mRNA (PMID 32579111)
- [Air Pollutants results in increased abundance of Particulate Matter] which results in increased expression of DAGLA mRNA (PMID 32579111)
- [Vehicle Emissions results in increased abundance of Particulate Matter] which results in increased expression of DAGLA mRNA (PMID 36246901)
- [Particulate Matter results in increased abundance of Nitrates] which results in increased expression of DAP mRNA (PMID 35964746)
- [Air Pollutants results in increased abundance of Particulate Matter] which results in increased expression of DAPK1 mRNA (PMID 32579111)
- [Particulate Matter results in increased abundance of Nitrates] which results in increased expression of DAPK3 mRNA (PMID 35964746)
- [Particulate Matter results in increased abundance of Nitrates] which results in increased expression of DAPP1 mRNA (PMID 35964746)
- [Air Pollutants results in increased abundance of Particulate Matter] which results in increased expression of DAXX mRNA (PMID 36008994)
- [Air Pollutants results in increased abundance of Particulate Matter] which results in increased expression of DBN1 mRNA (PMID 32579111)
- [Particulate Matter results in increased abundance of Nitrates] which results in increased expression of DBNL mRNA (PMID 35964746)
- [Air Pollutants results in increased abundance of Particulate Matter] which results in decreased expression of DBP mRNA (PMID 36008994, 36068749)
- [Air Pollutants results in increased abundance of Particulate Matter] which results in increased expression of DBP mRNA (PMID 32780721, 32846909, 33241196)
- [Vehicle Emissions results in increased abundance of Particulate Matter] which results in decreased expression of DBP mRNA (PMID 31568751)
- [Air Pollutants results in increased abundance of Particulate Matter] which results in decreased expression of DBPHT2 mRNA (PMID 39002939)
- [Particulate Matter results in increased abundance of Nitrates] which results in increased expression of DCAF11 mRNA (PMID 35964746)
- [Particulate Matter results in increased abundance of Nitrates] which results in increased expression of DCAF13 mRNA (PMID 35964746)
- [Air Pollutants results in increased abundance of Particulate Matter] which results in increased expression of DCAF7 mRNA (PMID 32579111)
- [Particulate Matter results in increased abundance of Nitrates] which results in increased expression of DCAF7 mRNA (PMID 35964746)
- [Particulate Matter results in increased abundance of Nitrates] which results in increased expression of DCAF8 mRNA (PMID 35964746)
- [Air Pollutants results in increased abundance of Particulate Matter] which results in increased expression of DCAKD mRNA (PMID 32579111)
- [Air Pollutants results in increased abundance of Particulate Matter] which results in increased expression of DCBLD2 mRNA (PMID 34356074, 36008994)
- [Air Pollutants results in increased abundance of Particulate Matter] which results in decreased expression of DCC mRNA (PMID 29883952)
- [Air Pollutants results in increased abundance of Particulate Matter] which results in increased expression of DCDC2A mRNA (PMID 32579111)
- [Air Pollutants results in increased abundance of Particulate Matter] which results in increased expression of DCHS1 mRNA (PMID 32579111)
- [Vehicle Emissions results in increased abundance of Particulate Matter] which results in increased expression of DCHS2 mRNA (PMID 34429070)
- [Vehicle Emissions results in increased abundance of Particulate Matter] which results in increased expression of DCN mRNA (PMID 34429070)
- [Particulate Matter results in increased abundance of Nitrates] which results in increased expression of DCPS mRNA (PMID 35964746)
- [Air Pollutants results in increased abundance of Particulate Matter] which results in increased expression of DCTN1 mRNA (PMID 32579111)
- [Particulate Matter results in increased abundance of Nitrates] which results in increased expression of DCTN3 mRNA (PMID 35964746)
- [Particulate Matter results in increased abundance of Nitrates] which results in increased expression of DCTN4 mRNA (PMID 35964746)
- [Particulate Matter results in increased abundance of Nitrates] which results in increased expression of DCTN5 mRNA (PMID 35964746)
- [Particulate Matter results in increased abundance of Nitrates] which results in increased expression of DDA1 mRNA (PMID 35964746)
- [Air Pollutants results in increased abundance of Particulate Matter] which results in increased expression of DDHD2 mRNA (PMID 29883952)
- [Air Pollutants results in increased abundance of Particulate Matter] which results in increased expression of DDIT3 mRNA (PMID 36008994)
- [Air Pollutants results in increased abundance of Particulate Matter] which results in increased expression of DDIT3 protein (PMID 37263574)
- RAC1 protein affects the reaction [Particulate Matter results in increased expression of DDIT3 protein] (PMID 20554909)
- SOD2 protein inhibits the reaction [Particulate Matter results in increased expression of DDIT3 protein] (PMID 20554909)
- [Vitamin B 6 co-treated with Vitamin B 12 co-treated with Folic Acid] inhibits the reaction [[Air Pollutants results in increased abundance of Particulate Matter] which results in increased expression of DDIT3 protein] (PMID 37263574)
- [Air Pollutants results in increased abundance of Particulate Matter] which results in increased expression of DDN mRNA (PMID 32579111)
- [Air Pollutants results in increased abundance of Particulate Matter] which results in increased expression of DDO mRNA (PMID 32579111)
- [Particulate Matter results in increased abundance of Nitrates] which results in increased expression of DDOST mRNA (PMID 35964746)
- [Particulate Matter results in increased abundance of Nitrates] which results in increased expression of DDX17 mRNA (PMID 35964746)
- [Particulate Matter results in increased abundance of Nitrates] which results in increased expression of DDX18 mRNA (PMID 35964746)
- [Particulate Matter results in increased abundance of Nitrates] which results in increased expression of DDX19A mRNA (PMID 35964746)
- [Air Pollutants results in increased abundance of Particulate Matter] which results in increased expression of DDX23 mRNA (PMID 32579111)
- [Particulate Matter results in increased abundance of Nitrates] which results in increased expression of DDX23 mRNA (PMID 35964746)
- [Particulate Matter results in increased abundance of Nitrates] which results in increased expression of DDX24 mRNA (PMID 35964746)
- [Air Pollutants results in increased abundance of Particulate Matter] which results in increased expression of DDX25 mRNA (PMID 32579111)
- [Particulate Matter results in increased abundance of Nitrates] which results in increased expression of DDX27 mRNA (PMID 35964746)
- [Air Pollutants results in increased abundance of Particulate Matter] which affects the expression of DDX31 mRNA (PMID 32636363)
- [Air Pollutants results in increased abundance of Particulate Matter] which affects the expression of DDX3Y mRNA (PMID 32636363)
- [Air Pollutants results in increased abundance of Particulate Matter] which results in decreased expression of DDX3Y mRNA (PMID 39002939)
- [Particulate Matter results in increased abundance of Nitrates] which results in increased expression of DDX41 mRNA (PMID 35964746)
- [Particulate Matter results in increased abundance of Nitrates] which results in increased expression of DDX47 mRNA (PMID 35964746)
- [Particulate Matter results in increased abundance of Nitrates] which results in increased expression of DDX54 mRNA (PMID 35964746)
- [Air Pollutants results in increased abundance of Particulate Matter] which results in increased expression of DDX59 mRNA (PMID 29883952)
